E3 ubiquitin ligase: RNF4 (ring finger protein 4)
Species: Homo sapiens
Database: UbiBrowser, known E3 ligase substrates
Description: E3 family: RING

Substrates (13):
- RNF4 (ring finger protein 4): PMID 14987998
- MDC1 (mediator of DNA damage checkpoint 1): MDC1_HUMAN: Ubiquitinated by RNF4, leading to proteasomal degradation; undergoes 'Lys-48'-linked polyubiquitination.; PMID 22635276
- CENPI (centromere protein I): PMID 20212317
- DAND5 (DAN domain BMP antagonist family member 5): PMID 21983342
- ETV4 (ETS variant transcription factor 4): Probably polyubiquitinated by RNF4 and deubiquitinated by USP2
- SUMO2 (small ubiquitin like modifier 2): RNF4 is a poly-SUMO-specific E3 ubiquitin ligase required for arsenic-induced PML degradation.; PMID 18408734
- PML (PML nuclear body scaffold): These studies indicate that arsenic induces the rapid reorganization of the cell nucleus by SUMO modification of nuclear body-associated PML and uptake of the ubiquitin E3 ligase RNF4 leading to the ubiquitin-mediated degradation of PML; PMID 20943951
- PARP1 (poly(ADP-ribose) polymerase 1): PMID 22199232
- EPAS1 (endothelial PAS domain protein 1): PMID 22199232
- RBBP8 (RB binding protein 8, endonuclease): SUMO-modified hyperphosphorylated CtIP is targeted by the SUMO-dependent E3 ubiquitin ligase RNF4 for polyubiquitination and subsequent degradation; PMID 33723063
- ATXN1 (ataxin 1): PMID 24882209
- SP1 (Sp1 transcription factor): PMID 21983342
- ZNF746 (zinc finger protein 746): Conversely, the SUMO E3 ligase PIASy inhibited the RNF4-mediated ubiquitination of PARIS and blocked the RNF4-mediated relief of PARIS-mediated transcriptional repression.; PMID 32197837
